Pathway figure: Targeting the vital non-structural proteins (NSP12, NSP7, NSP8 and NSP3) from SARS-CoV-2 and inhibition of RNA polymerase by natural bioactive compound naringenin as a promising drug candidate against COVID-19
Paper: Targeting the vital non-structural proteins (NSP12, NSP7, NSP8 and NSP3) from SARS-CoV-2 and inhibition of RNA polymerase by natural bioactive compound naringenin as a promising drug candidate against COVID-19. Elahe Aleebrahim-Dehkordi, et al. J Mol Struct. 2023 Apr 26 ;1287:135642-135642. PMC10131750, F2

Caption: Naringenin biosynthesis: Naringenin is a citrus flavonoid chemically named as 2,3-dihydro-5,7-dihydroxy-2-(4 hydroxyphenyl)−4H-1-benzopyran-4-one. Naringenin distributed molecules are insoluble in water and are soluble in organic solvents, like alcohol. According to the flavonoids class, naringenin is classified as a flavanone, which derives from naringin or narirutin (its glycone precursor) hydrolysis. In fact, Naringenin occupies a central position as primary C15 intermediate in the flavonoid biosynthesis pathway. Overall, the metabolic pathway begains with phenylalanine ammonia-lysase (PAL). Naringenin is produced by the combination of the para-coumaroyl-CoA with three units of malonyl-CoA. Subsequently, para-coumaroyl-CoA is activated by CoA-dependent ligase in the universal phenylpropanoid pathway.
